CTNND1
Type: protein
Organism: Homo sapiens
Identifier: O60716
Protein name: Catenin delta-1

Targets:
1. CTNND1 down-regulates ZBTB33 (indirect). PMID 23481205
2. CTNND1 stabilizes CDH1 by binding. PMID 14610055
3. CTNND1 stabilizes CDH2 by binding. PMID 14610055
4. CTNND1 stabilizes CDH3 by binding. PMID 14610055
5. CTNND1 stabilizes CDH5 by binding. PMID 14610055
6. CTNND1 up-regulates RAC1 by binding. PMID 22946057
7. CTNND1 up-regulates VAV2 by binding. PMID 22946057